SUMO1P3 (Homo sapiens): relations recorded in Comparative Toxicogenomics Database
Gene-to-gene relations here were derived automatically, often by joining two papers through a shared chemical. They need not mean that one gene acts on the other.

SUMO1P3 has its expression controlled by INS [PMID 28628672].
SUMO1P3 is affected by 3-isobutyl-1-methyl-7H-xanthine [PMID 28628672]; 4,4'-sulfonyldiphenol [PMID 28628672]; Lactic Acid [PMID 30851411]; bisphenol A [PMID 28628672]; dexamethasone [PMID 28628672]; hydrogen peroxide [PMID 21179406]; indometacin [PMID 28628672].